Category: Microtubules
Organism: Homo sapiens
Source: HPA subcellular, additional location

Members (17):
1. CDH26, DECR2, DNAJA1, GIGYF1, GLIPR2, GTF2F2, HYPK, KANK4, MAP7, OVGP1, PAM16, SCLT1, SHMT2, SLC38A3, TRAPPC8, ZNF397, ZNF550